MNXR190296: 6-iminocyclohexa-2,4-dienone oxidoreductase (dimerizing)

Reaction: AH2 + 2-aminophenoxazin-3-one = 2 6-iminocyclohexa-2,4-dienone + A
Not balanced or not checked.
Compounds:
- AH2 (MNXM1102421; seedM:cpd11610)
- 2-aminophenoxazin-3-one (MNXM2601; chebi:17293), C12H8N2O2, charge 0, SMILES NC1=CC2=NC3=CC=CC=C3OC2=CC1=O
- 6-iminocyclohexa-2,4-dienone (MNXM2793; chebi:55409), C6H5NO, charge 0, SMILES N=C1C=CC=CC1=O
- A (MNXM35; chebi:13193), H4*, charge 0, SMILES [H][*]([H])([H])[H]

The same reaction in each source database:
- ModelSEED rxn39920 (6-iminocyclohexa-2,4-dienone oxidoreductase (dimerizing)): A + 2 1,2-Benzoquinone monoimine = Isophenoxazine + AH2
